Reaction: L-alanine (MNXM1105732) + Pseudomonas aeruginosa LPS core precursor 7+KDO2-lipidA (MNXM12803) + carbamoyl phosphate (MNXM138) = Pseudomonas aeruginosa LPS core+KDO2-lipidA (MNXM9064) + phosphate (MNXM9) + H2O (WATER)
Not balanced or not checked.
Compounds:
- L-alanine (MNXM1105732; chebi:57972), C3H7NO2, charge 0, SMILES C[C@H]([NH3+])C(=O)[O-]
- Pseudomonas aeruginosa LPS core precursor 7+KDO2-lipidA (MNXM12803; seedM:cpd17064)
- carbamoyl phosphate (MNXM138; chebi:58228), CH2NO5P, charge -2, SMILES [H]N([H])C(=O)OP(=O)([O-])[O-]
- Pseudomonas aeruginosa LPS core+KDO2-lipidA (MNXM9064; seedM:cpd17065)
- phosphate (MNXM9; chebi:43474), HO4P, charge -2, SMILES [H]OP(=O)([O-])[O-]
- H2O (WATER; mnx:WATER), H2O, charge 0, SMILES [H]O[H]

The same reaction in each source database:
- ModelSEED: L-Alanine + Carbamoylphosphate + Pseudomonas aeruginosa LPS core precursor 7+KDO2-lipidA = H2O + Phosphate + Pseudomonas aeruginosa LPS core+KDO2-lipidA

Names: Pseudomonas aeruginosa LPS lumped L-ala and CONH2 addition reaction; PA_COREs

Source identifiers: ModelSEED rxn13871
MetaNetX MNXR137784
